Pathway: dUMP biosynthesis
Organism: Pseudomonas fluorescens (strain SBW25)

Class: Pyrimidine metabolism

Sub-pathway: dUMP from dCTP (dUTP route)
Step 1 of 2: dCTP deaminase, gene dcd (PFLU_1304), UniProt C3K710, EC 3.5.4.13
  dCTP + H2O + H(+) = dUTP + NH4(+) [RHEA:22680]
  Function: Catalyzes the deamination of dCTP to dUTP.
  Evidence for the pathway: by sequence model
Step 2 of 2: Deoxyuridine 5'-triphosphate nucleotidohydrolase, gene dut (PFLU_5984), UniProt C3K473, EC 3.6.1.23
  dUTP + H2O = dUMP + diphosphate + H(+) [RHEA:10248]
  Cofactors: Mg(2+)
  Evidence for the pathway: by sequence model
